A KEGG ortholog group

[Functional classification]
* KEGG Orthology (KO) > Brite Hierarchies > Viral protein families > Viral proteins
* Enzymes > 3. Hydrolases > 3.1  Acting on ester bonds > 3.1.3  Phosphoric-monoester hydrolases > 3.1.3.48  protein-tyrosine-phosphatase
* Viral proteins > dsDNA viruses > Autographa californica nuclear polyhedrosis virus

The ortholog described above: Alphabaculovirus tyrosine-protein phosphatase
KEGG ortholog K26451
Symbol: PTP
EC: 3.1.3.48

[Cross-references]
* GO: 0004725

[References]
* Tilakaratne N et al. Nucleotide sequence and transcript mapping of the HindIII F region of the Autographa californica nuclear polyhedrosis virus genome. J Gen Virol 72 ( Pt 2):285-91 (1991) PMID:1993873
* Takagi T et al. A protein tyrosine phosphatase-like protein from baculovirus has RNA 5'-triphosphatase and diphosphatase activities. Proc Natl Acad Sci U S A 95:9808-12 (1998) PMID:9707557
